Pathway figure: Ingenuity pathway analysis of top differentially affected pathways from the microarray data
Paper: Placental ischemia induces changes in gene expression in chorionic tissue. Eric M. George, et al. Mamm Genome. ;25(0):253-261. PMC4238427, F4
Text mining of the figure suggests these Homo sapiens genes: GMFB, TRIM2, GAPVD1, KLF2

Caption: Ingenuity pathway analysis of top differentially affected pathways from the microarray data. Pathway analysis was performed with a statistical cutoff of p <0.02. The top two differentially affected pathways were a involved in NF-κB regulation, and b production of inflammatory cytokines associated with notch signaling
